Reaction: Unknown + NADP(+) = 2,3-Heptanedione + NADPH
Not balanced or not checked.
Compounds:
- Unknown (MNXM1104963; sabiorkM:7)
- NADP(+) (MNXM5; chebi:58349), C21H25N7O17P3, charge -3, SMILES NC(=O)C1=CC=C[N+]([C@@H]2O[C@H](COP(=O)([O-])OP(=O)([O-])OC[C@H]3O[C@@H](N4C=NC5=C4N=CN=C5N)[C@H](OP(=O)([O-])[O-])[C@@H]3O)[C@@H](O)[C@H]2O)=C1
- 2,3-Heptanedione (MNXM34472; chebi:88623), C7H12O2, charge 0, SMILES CCCCC(=O)C(C)=O
- NADPH (MNXM738702; chebi:57783), C21H26N7O17P3, charge -4, SMILES NC(=O)C1=CN([C@@H]2O[C@H](COP(=O)([O-])OP(=O)([O-])OC[C@H]3O[C@@H](N4C=NC5=C4N=CN=C5N)[C@H](OP(=O)([O-])[O-])[C@@H]3O)[C@@H](O)[C@H]2O)C=CC1

The same reaction in each source database:
- SABIO-RK: H+ + NADPH + 2,3-Heptanedione = Unknown + NADP+

Names: trans-1,2-dihydrobenzene-1,2-diol dehydrogenase
EC numbers: 1.1.1; 1.3.1.20 (trans-1,2-dihydrobenzene-1,2-diol dehydrogenase)
Source identifiers: SABIO-RK 12097
MetaNetX MNXR131076
